Source: MetaCyc pathway diagram

Processes:
1. an oxidized CycA1 cytochrome [outer membrane-bounded periplasmic space] + a reduced rusticyanin [outer membrane-bounded periplasmic space] => an oxidized rusticyanin [outer membrane-bounded periplasmic space] + a reduced CycA1 cytochrome [outer membrane-bounded periplasmic space]
2. Fe2+ [extracellular region] + an oxidized rusticyanin [outer membrane-bounded periplasmic space] => a reduced rusticyanin [outer membrane-bounded periplasmic space] + Fe3+ [extracellular region]
   catalysed by: iron-rusticyanin reductase
3. an oxidized Cyc1 cytochrome [outer membrane-bounded periplasmic space] + a reduced rusticyanin [outer membrane-bounded periplasmic space] => a reduced Cyc1 cytochrome [outer membrane-bounded periplasmic space] + an oxidized rusticyanin [outer membrane-bounded periplasmic space]
   catalysed by: Cyc1 [outer membrane-bounded periplasmic space]
4. O2 + 8 H+ + 4 a reduced c-type cytochrome [outer membrane-bounded periplasmic space] => 4 H+ [outer membrane-bounded periplasmic space] + 4 an oxidized c-type cytochrome [outer membrane-bounded periplasmic space] + 2 H2O
   catalysed by: aa3-type cytochrome oxidase (CoxA, CoxB, CoxC)
5. UQH2 + NAD+ + 4 H+ [extracellular region] => 5 H+ + UQ + NADH
   catalysed by: NADH-ubiquinone oxidoreductase (NADH-ubiquinone oxidoreductase subunit, NADH-ubiquinone oxidoreductase MWFE subunit, NADH-ubiquinone oxidoreductase chain 1, NADH-ubiquinone oxidoreductase subunit, NADH-ubiquinone oxidoreductase 39 kDa subunit, NADH-ubiquinone oxidoreductase B 13 subunit, NADH-ubiquinone oxidoreductase 24 kDa subunit, NADH-ubiquinone oxidoreductase subunit, NADH-ubiquinone oxidoreductase subunit, NADH-ubiquinone oxidoreductase PDSW subunit, NADH-ubiquinone oxidoreductase B 17.2 kDa subunit, NADH-ubiquinone oxidoreductase subunit, NADH-ubiquinone oxidoreductase 20.9 kDa subunit, NADH-ubiquinone oxidoreductase 20 kDa subunit, NADH-ubiquinone oxidoreductase B 18 kDa subunit, NADH-ubiquinone oxidoreductase 51 kDa subunit, NADH-ubiquinone oxidoreductase subunit, NADH-ubiquinone oxidoreductase chain 5, NADH-ubiquinone oxidoreductase 15 kDa subunit, NADH-ubiquinone oxidoreductase 18/21 kDa subunit, NADH-ubiquinone oxidoreductase B 16.6 kDa subunit, NADH-ubiquinone oxidoreductase 27kDa subunit, NADH-ubiquinone oxidoreductase B 14 kDa subunit, NADH-ubiquinone oxidoreductase subunit, NADH-ubiquinone oxidoreductase 49kDa subunit, NADH-ubiquinone oxidoreductase subunit, NADH-ubiquinone oxidoreductase subunit, NADH-ubiquinone oxidoreductase 23 kDa subunit, NADH-ubiquinone oxidoreductase subunit, NADH-ubiquinone oxidoreductase 75 kDa subunit) (needs or is activated by amobarbital [mitochondrial membrane part], rotenone [mitochondrial membrane part]); NDH-1M (NdhM, NdhL, NdhC, NdhH, NdhN, NdhK, NdhI, NdhJ, NdhG, NdhB, NdhE, NdhA); NDH-1 (NuoM, NuoK, NuoC, NuoB, NuoG, NuoE, NuoF, NuoI, NuoN, NuoL, NuoH, NuoA, NuoJ) (needs or is activated by K+ [plasma membrane], Ca2+ [plasma membrane], FMN [plasma membrane], a [2Fe-2S] iron-sulfur cluster [plasma membrane], a [4Fe-4S] iron-sulfur cluster [plasma membrane], Mg2+ [plasma membrane]) (inhibited by NAD+ [plasma membrane], o-phenanthroline [plasma membrane], capsaicin [plasma membrane], Zn2+ [plasma membrane], myxothiazol [plasma membrane], piericidin A [plasma membrane], 3-undecyl-2-hydroxyl-1,4-naphthoquinone [plasma membrane], La3+ [plasma membrane]); NDH-1S (CupS, CupA, proton-translocating NADH-quinone oxidoreductase, subunit NdhF3, proton-translocating NADH-quinone oxidoreductase, subunit NdhD3); NDH-1L (NdhK, proton-translocating NADH-quinone oxidoreductase, subunit NdhF1, NdhI, NdhJ, NdhG, NdhB, NdhE, NdhA, NdhM, NdhL, NdhC, proton-translocating NADH-quinone oxidoreductase, subunit NdhD1, NdhH, NdhN)
6. 2 H+ [outer membrane-bounded periplasmic space] + UQH2 [plasma membrane] + 2 an oxidized CycA1 cytochrome [outer membrane-bounded periplasmic space] => 4 H+ + UQ [plasma membrane] + 2 a reduced CycA1 cytochrome [outer membrane-bounded periplasmic space]
   catalysed by: cytochrome bc1 (cytochrome b, ubiquinol--cytochrome c reductase iron-sulfur subunit, cytochrome c1)

Pathway name: Fe(II) oxidation

Identifier: PWY-6692
